MNXR166580: reaction in the MetaNetX namespace

Reaction: AH2 (MNXM1105763) + 5-methoxy-2-methyl-3-(all-trans-octaprenyl)benzene-1,4-diol (MNXM1363932) + O2 (MNXM735438) = 3-demethylubiquinol-8 (MNXM1363938) + A (MNXM35) + H2O (WATER)
Not balanced or not checked.

The same reaction in each source database:
- Rhea 29403: 5-methoxy-2-methyl-3-(all-trans-octaprenyl)benzene-1,4-diol + AH2 + O2 = 3-demethylubiquinol-8 + A + H2O
